Reaction catalysed:
- Strict requirement for an Asp residue at position P1 and has a preferred cleavage sequence of Tyr-Val-Ala-Asp-|-

Swiss-Prot proteins (11 in 10 organisms):
- Caenorhabditis elegans: csp-1 (G5EBM1)
- Canis lupus familiaris (Dog) (Canis familiaris): CASP1 (Q9MZV7)
- Danio rerio (Zebrafish) (Brachydanio rerio): caspa (Q9I9L7)
- Equus caballus (Horse): CASP1 (Q9TV13)
- Felis catus (Cat) (Felis silvestris catus): CASP1 (Q9MZV6)
- Homo sapiens (Human): CASP1 (P29466)
- Mus musculus (Mouse): Casp1 (P29452)
- Rattus norvegicus (Rat): Casp1 (P43527)
- Sus scrofa (Pig): CASP1 (Q9N2I1)
- Xenopus laevis (African clawed frog): casp1-a (P55865), casp1-b (P55867)

This is EC 3.4.22.36, caspase-1.
Other names: interleukin-1beta convertase; interleukin-1 beta convertase precursor; interleukin 1beta-converting endopeptidase; interleukin 1beta converting enzyme; prointerleukin 1beta protease; pro-interleukin 1beta proteinase
Class: Hydrolases (EC 3.-.-.-) > Acting on peptide bonds (peptidases) (EC 3.4.-.-) > Cysteine endopeptidases (EC 3.4.22.-)
Comments:
- Part of the family of inflammatory-caspases, which also includes caspase-4 (EC 3.4.22.57) and caspase-5 (EC 3.4.22.58) in humans and caspase-11 (EC 3.4.22.64), caspase-12, caspase-13 and caspase-14 in mice.
- Contains a caspase-recruitment domain (CARD) in its N-terminal prodomain, which plays a role in procaspase activation.
- Cleaves pro-interleukin-1beta (pro-IL-1beta) to form mature IL-1beta, a potent mediator of inflammation.
- Also activates the proinflammatory cytokine, IL-18, which is also known as interferon-gamma-inducing factor.
- Inhibited by Ac-Tyr-Val-Ala-Asp-CHO.
- Caspase-11 plays a critical role in the activation of caspase-1 in mice whereas caspase-4 enhances its activation in humans.
- Belongs to peptidase family C14.
